MNXR155445: CysO Adenylation by MoeZ

Reaction: CysO (MNXM1092742) + ATP (MNXM3) + H2O (WATER) = CysO-amp (MNXM1092743) + diphosphate (MNXM11)
Not balanced or not checked.
Compounds:
- CysO (MNXM1092742; biggM:cysO)
- ATP (MNXM3; chebi:30616), C10H12N5O13P3, charge -4, SMILES NC1=NC=NC2=C1N=CN2[C@@H]1O[C@H](COP(=O)([O-])OP(=O)([O-])OP(=O)([O-])[O-])[C@@H](O)[C@H]1O
- H2O (WATER; mnx:WATER), H2O, charge 0, SMILES [H]O[H]
- CysO-amp (MNXM1092743; biggM:cysOamp)
- diphosphate (MNXM11; chebi:33019), HO7P2, charge -3, SMILES [H]OP(=O)([O-])OP(=O)([O-])[O-]

The same reaction in each source database:
- BiGG CYSO_I (CysO Adenylation by MoeZ): H+ + Diphosphate + CysO-amp = ATP C10H12N5O13P3 + H2O H2O + CysO
